EC 2.8.4.2: arsenate-mycothiol transferase (BRENDA)
MetaCyc pathways: arsenate detoxification IV (mycothiol)

Ordonez, E.; Van Belle, K.; Roos, G.; De Galan, S.; Letek, M.; Gil, J.A.; Wyns, L.; Mateos, L.M.; Messens, J. Arsenate reductase, mycothiol, and mycoredoxin concert thiol/disulfide exchange (2009), J. Biol. Chem., 284, 15107-15116.
Organisms: Corynebacterium glutamicum
Natural substrates and products: arsenate + mycothiol -> arseno-mycothiol (arsenate reductases (Cg_ArsC1 and Cg_ArsC2) are part of a defense mechanism of the cell against toxic arsenate. The product arseno-mycothiol is reduced by mycoredoxin (Mrx1) to arsenite and mycothiol-mycoredoxin disulfide. Finally a second mycothiol recycles mycoredoxin and forms mycothione)
Substrates and products: arsenate + mycothiol -> arseno-mycothiol (reduction of arsenate is part of a defense mechanism of the cell against toxic arsenate. The product arseno-mycothiol is reduced by mycoredoxin (Mrx1) to arsenite and mycothiol-mycoredoxin disulfide. Finally a second mycothiol recycles mycoredoxin and forms mycothione)
KM: 0.036 mM for arsenate (isoform ArsC2, pH 8.0, presence of phosphate); 0.038 mM for arsenate (isoform ArsC2, pH 8.0, presence of sulfate); 0.046 mM for arsenate (isoform ArsC1, pH 8.0, presence of sulfate); 0.082 mM for arsenate (isoform ArsC2, pH 8.0); 0.13 mM for arsenate (isoform ArsC1, pH 8.0, presence of phosphate); 0.142 mM for arsenate (isoform ArsC1, pH 8.0)
kcat: 0.12 s-1 for arsenate (isoform ArsC2, pH 8.0, presence of sulfate); 0.17 s-1 for arsenate (isoform ArsC2, pH 8.0, presence of phosphate); 0.23 s-1 for arsenate (isoform ArsC1, pH 8.0, presence of sulfate); 0.28 s-1 for arsenate (isoform ArsC2, pH 8.0); 0.53 s-1 for arsenate (isoform ArsC1, pH 8.0); 0.6 s-1 for arsenate (isoform ArsC1, pH 8.0, presence of phosphate)
Variants: gene deletion mutants of isoforms ArsC1 and ArsC2 show similar resistance levels to As(V) as wild-type. the ArsC1/ArsC2 double mutant strain is very sensitive to arsenate and shows resistance levels, which are 2030 times lower. Only plasmids containing either the arsC1 or the arsC2 gene are able to complement the arsenate reductase activity. When the single cysteine in the arsC1 and the arsC2 genes is mutated to a serine, the complementation is lost. Removing arsC1, arsC2, or both genes had no effect on the resistance against As(III), and resistance levels equivalent to those for wild type are obtained
Cloning: expression in Escherichia coli
Purification: ArsC1 and ArsC2
Names used: Cg_ArsC1; Cg_ArsC2

Villadangos, A.F.; Van Belle, K.; Wahni, K.; Dufe, V.T.; Freitas, S.; Nur, H.; De Galan, S.; Gil, J.A.; Collet, J.F.; Mateos, L.M.; Messens, J. Corynebacterium glutamicum survives arsenic stress with arsenate reductases coupled to two distinct redox mechanisms (2011), Mol. Microbiol., 82, 998-1014.
Organisms: Corynebacterium glutamicum
Protein: arsC2 (P0DKS7)
Natural substrates and products: arsenate + mycothiol -> arseno-mycothiol + H2O
KM: 0.082 mM for arsenate (isoform ArsC2, pH and temperature not specified in the publication); 0.142 mM for arsenate (isoform ArsC1, pH and temperature not specified in the publication)
kcat: 0.28 s-1 for arsenate (isoform ArsC2, pH and temperature not specified in the publication); 0.53 s-1 for arsenate (isoform ArsC1, pH and temperature not specified in the publication)
kcat/KM: 3.4 mM-1 s-1 for arsenate (isoform ArsC2, pH and temperature not specified in the publication); 3.8 mM-1 s-1 for arsenate (isoform ArsC1, pH and temperature not specified in the publication)
Subunits: monomer
Crystal structure: isoform ArsC2, hanging drop vapor diffusion method, using 20% (w/v) PEG 10000, 0.1 M HEPES pH 7.5
Cloning: expressed in Escherichia coli BL21(DE3) cells
Names used: ArsC1 (isoform); ArsC2 (isoform)

Villadangos, A.; Ordonez, E.; Pedre, B.; Messens, J.; Gil, J.; Mateos, L. Engineered coryneform bacteria as a bio-tool for arsenic remediation (2014), Appl. Microbiol. Biotechnol., 98, 10143-10152.
Organisms: Corynebacterium glutamicum, Corynebacterium glutamicum 13032
Protein: arsC1 (P0DKS5), arsC2 (P0DKS7) [Corynebacterium glutamicum, Corynebacterium glutamicum 13032]
Natural substrates and products: arsenate + mycothiol -> arseno-mycothiol + H2O [Corynebacterium glutamicum, Corynebacterium glutamicum 13032]
Names used: ArsC1 (isoform) [Corynebacterium glutamicum]; ArsC2 (isoform) [Corynebacterium glutamicum]; mycothiol-dependent arsenate reductase [Corynebacterium glutamicum]